GSTM5 (Homo sapiens): relations recorded in KEGG
The pairs below are inferred automatically from reactions and complexes. Any citations are for those, not for the pair itself.

GSTM5 catalyses a step that follows the step catalysed by GLO1; HAGH.
GSTM5 catalyses a step that precedes the step catalysed by GLO1.